Subunit: TARS1
Organism: Homo sapiens

Complexes listed under this subunit:
1. TARS1 x2 [PDB; PDB:4ttv, PDB:4p3n, PDB:4hwt]